SSM4 (SGD:S000001292)
GO-CAM causal activity model. Organism: Saccharomyces cerevisiae S288C.

Annotated activities:
- SSM4 acts in retrograde protein transport, ER to cytosol (input UBC6) [PMID 32588820]
- SSM4 acts in ERAD pathway [PMID 11641273]
- SSM4 has ubiquitin protein ligase activity [PMID 25918226]
- SSM4 has ubiquitin-protein transferase activity [PMID 11641273]
- SSM4 has zinc ion binding [PMID 30358795]
Other statements:
- SSM4 (located in endoplasmic reticulum membrane) [PMID 11641273]
- SSM4 (located in endoplasmic reticulum) [PMID 26928762]
- SSM4 (located in nuclear envelope) [PMID 11641273]
- SSM4 (located in nuclear inner membrane) [PMID 17051211]
- SSM4 (part of Doa10p ubiquitin ligase complex) [PMID 16873066]